isoflavonoid biosynthesis I

Organisms with evidence: Lotus japonicus, Trifolium pratense, Glycine max, Glycyrrhiza echinata, Medicago sativa
Source: MetaCyc

Identifier: PWY-2002
Pathway class: Isoflavonoid Phytoalexin Biosynthesis; Isoflavonoid Biosynthesis
Linked pathways: (2S)-liquiritigenin -> 6,7,4'-trihydroxyisoflavone biosynthesis; 2,4',7-trihydroxyisoflavanone -> formononetin biosynthesis; daidzein -> daidzein conjugates interconversion; isoliquiritigenin -> flavonoid biosynthesis
Expected taxonomic range: Fabaceae

Steps:
1. isoliquiritigenin => (2S)-liquiritigenin (EC 5.5.1.6; RXN-3221)
   enzyme: chalcone isomerase, gene not recorded; inhibited by coumestrol (competitive), 2',4'-dimethoxy 4-hydroxy chalcone (competitive), kievitone (competitive), quercetin (competitive), kaempferol (competitive), (2S)-naringenin (competitive)
   enzyme: chalcone isomerase, gene not recorded
   enzyme: chalcone isomerase (CHI-3), gene not recorded
   enzyme: chalcone isomerase (CHI-1), gene not recorded
   enzyme: chalcone isomerase, gene not recorded; inhibited by p-hydroxymercuribenzoate
   enzyme: chalcone isomerase (CHI-2), gene not recorded
   enzyme: chalcone isomerase [Lotus japonicus], encoded by LjCHI1, LjCHI2, LjCHI3
2. (2S)-liquiritigenin + a reduced [NADPH-hemoprotein reductase] + oxygen => 2,4',7-trihydroxyisoflavanone + an oxidized [NADPH-hemoprotein reductase] + H2O (EC 1.14.14.87; RXN-3283)
   enzyme: liquiritigenin,NADPH:oxygen oxidoreductase [Trifolium pratense], encoded by IFS-Tp (Q84QI4)
   enzyme: liquiritigenin,NADPH:oxygen oxidoreductase, gene not recorded (protein isoflavone synthase)
   enzyme: liquiritigenin,NADPH:oxygen oxidoreductase [Glycine max], encoded by CYP93C1v2
   enzyme: liquiritigenin,NADPH:oxygen oxidoreductase [Glycyrrhiza echinata], encoded by CYP93C2
3. 2,4',7-trihydroxyisoflavanone => daidzein + H2O (EC 4.2.1.105; RXN-3284)
   enzyme: 2-hydroxyisoflavanone dehydratase, gene not recorded
   enzyme: 2,7,4-trihydroxyisoflavanone hydro-lyase (daidzein-forming), gene not recorded (protein 2-hydroxyisoflavanone dehydratase); inhibited by p-chloromercuriphenylsulfonate, (R,R)-2,3-butanediol
   enzyme: 2,7,4-trihydroxyisoflavanone hydro-lyase (daidzein-forming) [Glycine max], encoded by HIDH
4. S-adenosyl-L-methionine + daidzein => H+ + isoformononetin + S-adenosyl-L-homocysteine (EC 2.1.1.150; RXN-3481)
   enzyme: daidzein-7-O-methyltransferase, gene not recorded
   enzyme: isoflavone-7-O-methyltransferase, gene not recorded; inhibited by S-adenosyl-L-homocysteine (competitive)
   enzyme: daidzein-7-O-methyltransferase [Medicago sativa], encoded by IOMT8
   enzyme: daidzein-7-O-methyltransferase [Glycyrrhiza echinata], encoded by D7OMT
5. S-adenosyl-L-methionine + isoliquiritigenin => H+ + 2'-O-methylisoliquiritigenin + S-adenosyl-L-homocysteine (EC 2.1.1.154; RXN-3501)
   enzyme: isoliquiritigenin-2'-O-methyltransferase, gene not recorded; inhibited by S-adenosyl-L-homocysteine (competitive), 2'-O-methylisoliquiritigenin (noncompetitive)
   enzyme: isoliquiritigenin-2'-O-methyltransferase [Medicago sativa], encoded by CHMT_MEDSA

Genes (10): LjCHI1, LjCHI2, LjCHI3, IFS-Tp, CYP93C1v2, CYP93C2, HIDH, IOMT8, D7OMT, CHMT_MEDSA
